# Xanthinuria Type I (SMP0000512, PW000488)

Organism: Homo sapiens
Category: Metabolite Pathway / Disease

## Summary
Xanthinuria Type I is a condition caused by an autosomal recessive mutation. The condition was discovered (though not diagnosed) in 1817, when stones formed of almost pure xanthine were first identified by Marcet. The symptoms arise because of a malfunction in the production of xanthine oxidase. It is a rare . It is characterized by a loss of oxidase such as in serum and the uric acid found in peepee. As a result, the opposite is true for the presence of xanthine and hypoxanthine. They will be found in the latter and former in increased quantities. Although the condition can cause a wide range of symptoms including renal xanthine stones, what occurs most of the time is that xanthinuria is asymptomatic and diagnosis is product of chance.

## Proteins
ATPase family AAA domain-containing protein 1 (ATAD1, Q8NBU5); Xanthine dehydrogenase/oxidase (XDH, P47989); Bis(5'-nucleosyl)-tetraphosphatase [asymmetrical] (NUDT2, P50583); Ribonucleoside-diphosphate reductase large subunit (RRM1, P23921); Ribonucleoside-diphosphate reductase subunit M2 (RRM2, P31350); Nucleoside diphosphate kinase 6 (NME6, O75414); ADP-sugar pyrophosphatase (NUDT5, Q9UKK9); Phosphoribosylformylglycinamidine synthase (PFAS, O15067); Adenylosuccinate lyase (ADSL, P30566); Amidophosphoribosyltransferase (PPAT, Q06203); Trifunctional purine biosynthetic protein adenosine-3 (GART, P22102); GMP synthase [glutamine-hydrolyzing] (GMPS, P49915); cAMP and cAMP-inhibited cGMP 3',5'-cyclic phosphodiesterase 10A (PDE10A, Q9Y233); Ribose-phosphate pyrophosphokinase 3 (PRPS1L1, P21108); Adenylate kinase isoenzyme 1 (AK1, P00568); Adenylosuccinate synthetase isozyme 2 (ADSS2, P30520); Inosine-5'-monophosphate dehydrogenase 1 (IMPDH1, P20839); Bifunctional purine biosynthesis protein PURH (ATIC, P31939); Ectonucleoside triphosphate diphosphohydrolase 5 (ENTPD5, O75356); Thioredoxin (TXN, P10599); Multifunctional protein ADE2 (PAICS, P22234); cAMP-specific 3',5'-cyclic phosphodiesterase 4D (PDE4D, Q08499); Guanylate cyclase soluble subunit alpha-2 (GUCY1A2, P33402); Guanylate cyclase soluble subunit beta-1 (GUCY1B1, Q02153); Purine nucleoside phosphorylase (PNP, P00491); Cytosolic purine 5'-nucleotidase (NT5C2, P49902); Adenine phosphoribosyltransferase (APRT, P07741); Inosine triphosphate pyrophosphatase (ITPA, Q9BY32); Hypoxanthine-guanine phosphoribosyltransferase (HPRT1, P00492); Adenosine deaminase (ADA, P00813); Adenylate cyclase type 2 (ADCY2, Q08462); AMP deaminase 1 (AMPD1, P23109); Guanylate kinase (GUK1, Q16774); GMP reductase 1 (GMPR, P36959); Guanine deaminase (GDA, Q9Y2T3); Deoxyguanosine kinase, mitochondrial (DGUOK, Q16854); Ectonucleoside triphosphate diphosphohydrolase 8 (ENTPD8, Q5MY95)

## Metabolites
10-Formyltetrahydrofolate; 2'-Deoxyguanosine 5'-monophosphate; 5'-Phosphoribosyl-N-formylglycinamide; 5-Aminoimidazole ribonucleotide; 5-Aminoimidazole-4-carboxamide; 5-Phosphoribosylamine; 5-amino-1-(5-phospho-D-ribosyl)imidazole-4-carboxylate; AICAR; Adenine; Adenosine; Adenosine diphosphate; Adenosine diphosphate ribose; Adenosine monophosphate; Adenosine triphosphate; Adenylsuccinic acid; Ammonia; Carbon dioxide; D-Ribose 5-phosphate; Deoxyadenosine; Deoxyadenosine monophosphate; Deoxyadenosine triphosphate; Deoxyguanosine; Deoxyinosine; Deoxyribose 1-phosphate; Diguanosine tetraphosphate; Fumaric acid; Glycine; Glycineamideribotide; Guanine; Guanosine; Guanosine 2',3'-cyclic phosphate; Guanosine diphosphate; Guanosine monophosphate; Guanosine triphosphate; Hydrogen peroxide; Hypoxanthine; IDP; Inosine; Inosine triphosphate; Inosinic acid; L-Aspartic acid; L-Glutamic acid; L-Glutamine; NAD; NADH; NADP; NADPH; Oxygen; Phosphate; Phosphoribosyl formamidocarboxamide; Phosphoribosyl pyrophosphate; Phosphoribosylformylglycineamidine; Phosphoric acid; Pyrophosphate; Ribose 1-phosphate; SAICAR; Tetrahydrofolic acid; Uric acid; Water; Xanthine; Xanthosine; Xanthylic acid; cAMP; dADP; dGDP; dGTP

## Reactions and transport
1. Adenosine monophosphate + Adenosine triphosphate => 2 Adenosine diphosphate; catalyst: Adenylate kinase isoenzyme 1 (AK1); in Cytoplasm
2. Adenosine triphosphate + Guanosine diphosphate <=> Adenosine diphosphate + Guanosine triphosphate; catalyst: Nucleoside diphosphate kinase 6 (NME6); EC 2.7.4.6; in Cytoplasm
3. Guanosine triphosphate + Water => Guanosine diphosphate + Phosphate; catalyst: Ectonucleoside triphosphate diphosphohydrolase 8 (ENTPD8); EC 3.6.1.5; in Cell Membrane
4. Water + Diguanosine tetraphosphate => Guanosine monophosphate + Guanosine triphosphate; catalyst: Bis(5'-nucleosyl)-tetraphosphatase [asymmetrical] (NUDT2); EC 3.6.1.17; in Cytoplasm
5. Guanosine monophosphate + Adenosine triphosphate <=> Adenosine diphosphate + Guanosine diphosphate; catalyst: Guanylate kinase (GUK1); EC 2.7.4.8; in Cytoplasm
6. Guanosine monophosphate + Pyrophosphate <=> Phosphoribosyl pyrophosphate + Guanine; catalyst: Hypoxanthine-guanine phosphoribosyltransferase (HPRT1), Adenine phosphoribosyltransferase (APRT); EC 2.4.2.7; in Cytoplasm
7. Water + Guanine => Ammonia + Xanthine; catalyst: Guanine deaminase (GDA); EC 3.5.4.3; in Cytoplasm
8. Xanthine + Water + NAD => NADH + Uric acid; catalyst: Xanthine dehydrogenase/oxidase (XDH); in Peroxisome
9. Guanosine monophosphate + Water => Guanosine + Phosphoric acid; catalyst: Cytosolic purine 5'-nucleotidase (NT5C2); EC 3.1.3.5; in Cytoplasm
10. Guanosine + Phosphate <=> Ribose 1-phosphate + Guanine; catalyst: Purine nucleoside phosphorylase (PNP); EC 2.4.2.1; in Cytoplasm
11. Adenosine triphosphate + Water => Adenosine diphosphate + Phosphoric acid; catalyst: ATPase family AAA domain-containing protein 1 (ATAD1); EC 3.6.1.3; in Peroxisome
12. Water + Guanosine diphosphate => Phosphate + Guanosine monophosphate; catalyst: Ectonucleoside triphosphate diphosphohydrolase 5 (ENTPD5); in Endoplasmic Reticulum Membrane
13. Adenosine triphosphate => cAMP + Pyrophosphate; catalyst: Adenylate cyclase type 2 (ADCY2); EC 4.6.1.1; in Cytoplasm
14. Water + cAMP => Adenosine monophosphate; catalyst: cAMP-specific 3',5'-cyclic phosphodiesterase 4D (PDE4D); EC 3.1.4.53; in Cytoplasm
15. Adenosine monophosphate + Water <=> Inosinic acid + Ammonia; catalyst: AMP deaminase 1 (AMPD1); EC 3.5.4.6; in Cytoplasm
16. L-Aspartic acid + Inosinic acid + Guanosine triphosphate <=> Adenylsuccinic acid + Phosphate + Guanosine diphosphate; catalyst: Adenylosuccinate synthetase isozyme 2 (ADSS2); EC 6.3.4.4; in Cytoplasm
17. Adenylsuccinic acid <=> Fumaric acid + Adenosine monophosphate; catalyst: Adenylosuccinate lyase (ADSL); EC 4.3.2.2; in Cytoplasm
18. Inosinic acid + Water + NAD => NADH + Xanthylic acid; catalyst: Inosine-5'-monophosphate dehydrogenase 1 (IMPDH1); EC 1.1.1.205; in Cytoplasm
19. Xanthylic acid + Pyrophosphate <=> Phosphoribosyl pyrophosphate + Xanthine; catalyst: Hypoxanthine-guanine phosphoribosyltransferase (HPRT1); EC 2.4.2.8; in Cytoplasm
20. Adenosine triphosphate + Ammonia + Xanthylic acid => Adenosine monophosphate + Guanosine monophosphate + Pyrophosphate; catalyst: GMP synthase [glutamine-hydrolyzing] (GMPS); EC 6.3.5.2; in Cytoplasm
21. Water + Xanthylic acid => Xanthosine + Phosphate; catalyst: Cytosolic purine 5'-nucleotidase (NT5C2); EC 3.1.3.5; in Cytoplasm
22. Xanthosine + Phosphate <=> Ribose 1-phosphate + Xanthine; catalyst: Purine nucleoside phosphorylase (PNP); EC 2.4.2.1; in Cytoplasm
23. Inosinic acid + Pyrophosphate <=> Hypoxanthine + Phosphoribosyl pyrophosphate; catalyst: Hypoxanthine-guanine phosphoribosyltransferase (HPRT1); EC 2.4.2.8; in Cytoplasm
24. Hypoxanthine + Oxygen + Water => Xanthine + Hydrogen peroxide; catalyst: Xanthine dehydrogenase/oxidase (XDH); in Peroxisome
25. Inosinic acid + Ammonia + NADP <=> Guanosine monophosphate + NADPH; catalyst: GMP reductase 1 (GMPR); EC 1.7.1.7; in Cytoplasm
26. Inosinic acid + Water => Inosine + Phosphate; catalyst: Cytosolic purine 5'-nucleotidase (NT5C2); EC 3.1.3.5; in Cytoplasm
27. Inosine + Phosphate <=> Ribose 1-phosphate + Hypoxanthine; catalyst: Purine nucleoside phosphorylase (PNP); EC 2.4.2.1; in Cytoplasm
28. Inosinic acid + Water <=> Phosphoribosyl formamidocarboxamide; catalyst: Bifunctional purine biosynthesis protein PURH (ATIC); in Cytoplasm
29. Water + Guanosine triphosphate => Guanosine monophosphate + Pyrophosphate; catalyst: Inosine triphosphate pyrophosphatase (ITPA); EC 3.6.1.19; in Cytoplasm
30. Adenosine diphosphate ribose + Water => Adenosine monophosphate + D-Ribose 5-phosphate; catalyst: ADP-sugar pyrophosphatase (NUDT5); in Cytoplasm
31. Adenosine triphosphate + D-Ribose 5-phosphate <=> Adenosine monophosphate + Phosphoribosyl pyrophosphate; catalyst: Ribose-phosphate pyrophosphokinase 3 (PRPS1L1); EC 2.7.6.1; in Cytoplasm
32. Guanosine triphosphate => Guanosine 2',3'-cyclic phosphate + Pyrophosphate; catalyst: Guanylate cyclase (GUCY1B1, GUCY1A2); EC 4.6.1.2; in Cytoplasm
33. Water + Guanosine 2',3'-cyclic phosphate => Guanosine monophosphate; catalyst: cAMP and cAMP-inhibited cGMP 3',5'-cyclic phosphodiesterase 10A (PDE10A); in Cytoplasm
34. Deoxyadenosine monophosphate + Adenosine triphosphate <=> Adenosine diphosphate + dADP; catalyst: Adenylate kinase isoenzyme 1 (AK1); in Cytoplasm
35. dADP + Phosphate => Deoxyadenosine triphosphate + Water; catalyst: Ectonucleoside triphosphate diphosphohydrolase 5 (ENTPD5); in Endoplasmic Reticulum
36. Adenosine triphosphate + dADP <=> Deoxyadenosine triphosphate + Adenosine diphosphate; catalyst: Nucleoside diphosphate kinase 6 (NME6); EC 2.7.4.6; in Cytoplasm
37. dADP + Thioredoxin (TXN) + Water <=> Adenosine diphosphate + Thioredoxin (TXN); catalyst: Ribonucleoside-diphosphate reductase 1 (RRM1, RRM2); EC 1.17.4.1; in Cytosol
38. Adenosine monophosphate + Pyrophosphate <=> Phosphoribosyl pyrophosphate + Adenine; catalyst: Adenine phosphoribosyltransferase (APRT); EC 2.4.2.7; in Cytoplasm
39. Water + Adenosine => Inosine + Ammonia; catalyst: Adenosine deaminase (ADA); EC 3.5.4.4; in Cytoplasm
40. Deoxyadenosine monophosphate + Water <=> Deoxyadenosine + Phosphoric acid; catalyst: Cytosolic purine 5'-nucleotidase (NT5C2); EC 3.1.3.5; in Cytoplasm
41. Deoxyadenosine + Phosphate <=> Deoxyribose 1-phosphate + Adenine; catalyst: Purine nucleoside phosphorylase (PNP); EC 2.4.2.1; in Cytoplasm
42. Deoxyadenosine + Water <=> Deoxyinosine + Ammonia; catalyst: Adenosine deaminase (ADA); EC 3.5.4.4; in Cytoplasm
43. Deoxyinosine + Phosphate <=> Deoxyribose 1-phosphate + Hypoxanthine; catalyst: Purine nucleoside phosphorylase (PNP); EC 2.4.2.1; in Cytoplasm
44. L-Aspartic acid + 5-amino-1-(5-phospho-D-ribosyl)imidazole-4-carboxylate + Adenosine triphosphate <=> SAICAR + Adenosine diphosphate + Phosphoric acid; catalyst: Multifunctional protein ADE2 (PAICS); in Cytoplasm
45. SAICAR <=> Fumaric acid + AICAR; catalyst: Adenylosuccinate lyase (ADSL); EC 4.3.2.2; in Cytoplasm
46. AICAR + 10-Formyltetrahydrofolate <=> Tetrahydrofolic acid + Phosphoribosyl formamidocarboxamide; catalyst: Bifunctional purine biosynthesis protein PURH (ATIC); in Cytoplasm
47. AICAR + Pyrophosphate <=> 5-Aminoimidazole-4-carboxamide + Phosphoribosyl pyrophosphate; catalyst: Adenine phosphoribosyltransferase (APRT); EC 2.4.2.7; in Cytoplasm
48. 5-amino-1-(5-phospho-D-ribosyl)imidazole-4-carboxylate <=> 5-Aminoimidazole ribonucleotide + Carbon dioxide; catalyst: Multifunctional protein ADE2 (PAICS); in Cytoplasm
49. Glycine + 5-Phosphoribosylamine + Adenosine triphosphate => Adenosine diphosphate + Phosphate + Glycineamideribotide; catalyst: Trifunctional purine biosynthetic protein adenosine-3 (GART); in Cytoplasm
50. 10-Formyltetrahydrofolate + Glycineamideribotide => 5'-Phosphoribosyl-N-formylglycinamide + Tetrahydrofolic acid; catalyst: Trifunctional purine biosynthetic protein adenosine-3 (GART); in Cytoplasm
51. Water + Adenosine diphosphate <=> Adenosine monophosphate + Phosphoric acid; catalyst: Ectonucleoside triphosphate diphosphohydrolase 5 (ENTPD5); in Endoplasmic Reticulum Membrane
52. Adenosine + Phosphate <=> Ribose 1-phosphate + Adenine; catalyst: Purine nucleoside phosphorylase (PNP); EC 2.4.2.1; in Cytoplasm
53. Water + Adenosine triphosphate + 5'-Phosphoribosyl-N-formylglycinamide + L-Glutamine => L-Glutamic acid + Adenosine diphosphate + Phosphoric acid + Phosphoribosylformylglycineamidine; catalyst: Phosphoribosylformylglycinamidine synthase (PFAS); EC 6.3.5.3; in Cytoplasm
54. 5-Phosphoribosylamine + L-Glutamic acid + Pyrophosphate <=> Water + Phosphoribosyl pyrophosphate + L-Glutamine; catalyst: Amidophosphoribosyltransferase (PPAT); EC 2.4.2.14; in Cytoplasm
55. Adenosine triphosphate + Phosphoribosylformylglycineamidine => Phosphate + Adenosine diphosphate + 5-Aminoimidazole ribonucleotide; catalyst: Trifunctional purine biosynthetic protein adenosine-3 (GART); in Cytosol
56. dGDP + Thioredoxin (TXN) + Water <=> Guanosine diphosphate + Thioredoxin (TXN); catalyst: Ribonucleoside-diphosphate reductase 1 (RRM1, RRM2); EC 1.17.4.1; in Cytosol
57. 2'-Deoxyguanosine 5'-monophosphate + Adenosine triphosphate <=> Adenosine diphosphate + dGDP; catalyst: Guanylate kinase (GUK1); EC 2.7.4.8; in Cytoplasm
58. Adenosine triphosphate + dGDP => dGTP + Adenosine diphosphate; catalyst: Nucleoside diphosphate kinase 6 (NME6); EC 2.7.4.6; in Cytoplasm
59. Deoxyguanosine + Phosphate <=> Deoxyribose 1-phosphate + Guanine; catalyst: Purine nucleoside phosphorylase (PNP); EC 2.4.2.1; in Cytoplasm
60. Water + Inosine triphosphate => IDP + Phosphate; catalyst: Ectonucleoside triphosphate diphosphohydrolase 8 (ENTPD8); EC 3.6.1.5; in Cytoplasm
61. IDP + Adenosine triphosphate <=> Inosine triphosphate + Adenosine diphosphate; catalyst: Nucleoside diphosphate kinase 6 (NME6); EC 2.7.4.6; in Cytoplasm
62. Water + Inosine triphosphate => Inosinic acid + Pyrophosphate; catalyst: Inosine triphosphate pyrophosphatase (ITPA); EC 3.6.1.19; in Cytoplasm
63. IDP + Water => Inosinic acid + Phosphate; catalyst: Ectonucleoside triphosphate diphosphohydrolase 8 (ENTPD8); EC 3.6.1.5; in Cytoplasm
64. 2'-Deoxyguanosine 5'-monophosphate + Water <=> Deoxyguanosine + Phosphate; catalyst: Cytosolic purine 5'-nucleotidase (NT5C2); EC 3.1.3.5; in Cytoplasm
65. Adenosine triphosphate + Deoxyguanosine <=> Adenosine diphosphate + 2'-Deoxyguanosine 5'-monophosphate; catalyst: Deoxyguanosine kinase (DGUOK); EC 2.7.1.113; in Mitochondrion

## Linked pathways
Pentose Phosphate Pathway (SMP0000031) via Phosphoribosyl pyrophosphate

## References
PMID 20842824, PMID 9590104, PMID 30441833, PMID 22531138, PMID 7487923, PMID 15164053, PMID 15489334, PMID 10453732